PGF (Homo sapiens): relations recorded in Comparative Toxicogenomics Database
This database curates links between chemicals and genes. Its gene-to-gene pairs are inferred by rule, often only because both genes are linked to the same chemical, so the cited papers may not show a direct effect.

PGF has its expression controlled by NOG [PMID 27188386]; PPARA [PMID 19710929]; TGFB1 [PMID 30165855].
PGF has its state changed by AMPD2 [PMID 25496463, 34070360]; SLC29A1 [PMID 9396714, 11179696, 21283641, 28041785, 34070360]; SLC29A2 [PMID 9396714, 34070360].
PGF is affected by 17beta-estradiol [PMID 30165855, 31614463]; 2,3,7,8-tetrachlorodibenzodioxine [PMID 20106945, 21632981]; 2,3-dimethoxynaphthalene-1,4-dione [PMID 17547211]; Arsenic [PMID 32525701]; Arsenic Trioxide [PMID 17547211]; CGP 52608 [PMID 28238834]; Copper [PMID 25167922]; Delta(9)-tetrahydrocannabinol [PMID 37567336]; Lactic Acid [PMID 30851411]; Licochalcone B [PMID 33647349]; Manganese [PMID 17175027]; N(alpha)-methyl-L-tryptophan [PMID 31054353]; N-nitrosodimethylamine [PMID 17547211]; Resveratrol [PMID 23224687, 23557933, 25888808]; S-(1,2-dichlorovinyl)-L-cysteine [PMID 35811015]; Zinc deficiency [PMID 16870260, 18593933]; acrylamide [PMID 32763439]; adenosine [PMID 34070360]; aflatoxin B1 [PMID 21632981]; aldehyde [PMID 25014914]; all-trans-retinoic acid [PMID 21934132]; aristolochic acid A [PMID 33212167]; arsenite(3-) [PMID 25493652]; azoxystrobin [PMID 33512557]; benzo[a]pyrene [PMID 20106945, 21632981, 27901495, 32234424, 34015484].
PGF is affected by butanal [PMID 26079696]; cadmium dichloride [PMID 20580663, 26472689]; cannabidiol [PMID 37567336]; chloropicrin [PMID 26352163]; chromium atom [PMID 17547211]; cisplatin [PMID 27392435]; cobalt dichloride [PMID 17553155]; colforsin daropate hydrochloride [PMID 33144174]; cordycepin [PMID 34070360]; coumestrol [PMID 19167446]; cyclosporin A [PMID 25562108]; deguelin [PMID 33512557]; dexamethasone [PMID 25047013]; dorsomorphin [PMID 27188386]; entinostat [PMID 26272509, 27188386]; ethyl methanesulfonate [PMID 23649840]; formaldehyde [PMID 23649840]; lead diacetate [PMID 22839698]; lipopolysaccharide [PMID 35811015]; manganese(II) chloride [PMID 17175027, 28801915]; methyl methanesulfonate [PMID 23649840]; methylisothiazolinone [PMID 31629900]; methylmercury compound [PMID 24213003]; nickel atom [PMID 24768652, 25583101]; nickel sulfate [PMID 18651567, 18832182, 22714537].
PGF is affected by nitrogen dioxide [PMID 37556304]; organoselenium compound [PMID 25167922]; oxaliplatin [PMID 18790786]; paracetamol [PMID 22230336]; pentanal [PMID 26079696]; perfluorooctane-1-sulfonic acid [PMID 32790152, 33144174]; perfluorooctanoic acid [PMID 32790152]; picoxystrobin [PMID 33512557]; pirinixic acid [PMID 19710929]; potassium chromate [PMID 22714537]; potassium dichromate [PMID 17547211]; propanal [PMID 26079696]; rotenone [PMID 33512557]; silver molecular entity [PMID 29703973]; sodium arsenite [PMID 12016162, 29301061]; sunitinib [PMID 18669461, 31533062]; tebuconazole [PMID 26852204]; temozolomide [PMID 31758290]; thimerosal [PMID 16870260]; tris(2-butoxyethyl) phosphate [PMID 29024780]; urethane [PMID 28818685]; valproic acid [PMID 23179753, 29154799]; zinc dichloride [PMID 16870260]; zinc protoporphyrin [PMID 22839698].
PGF is in a complex with RORA.